# CDC25B (cell division cycle 25B)

Organism: Homo sapiens
Source: PhosphoSitePlus regulatory sites

Modified sites with a known effect (14):
- S42 phosphorylation: GSHGLLGsPVRAAAS | process: cell growth, inhibited | note: induces immunogenicity, phospho-peptidesfor  T-cell  recognition showed some control of tumor growth in vivo | PMID 25297629
- S50 phosphorylation: PVRAAASsPVTTLTQ | function: phosphorylation | note: induces phosphorylation at other sites by PLK1 | PMID 21640712
- S101 phosphorylation: DAGLCMDsPSPMDPH | domain M-inducer_phosp | function: protein degradation; ubiquitination | process: cell cycle regulation | PMID 19638579; 21807946
- S103 phosphorylation: GLCMDSPsPMDPHMA | domain M-inducer_phosp | function: protein degradation; ubiquitination | PMID 21807946
- S146 phosphorylation: PVRLLGHsPVLRNIT | domain M-inducer_phosp | function: intracellular localization | process: cell cycle regulation | PMID 12107172
- S151 phosphorylation: FAIRRFQsMPVRLLG | domain M-inducer_phosp | function: molecular association, regulation | protein binding: 14-3-3 beta (induced); 14-3-3 sigma (induced); 14-3-3 epsilon (induced) | PMID 21558810
- S169 phosphorylation: VLRNITNsQAPDGRR | domain M-inducer_phosp | function: molecular association, regulation; enzymatic activity, induced | protein binding: 14-3-3 sigma (disrupted); 14-3-3 beta (disrupted); 14-3-3 epsilon (disrupted) | PMID 21558810
- S230 phosphorylation: AFAQRPSsAPDLMCL | domain M-inducer_phosp | function: protein degradation; molecular association, regulation; enzymatic activity, inhibited | protein binding: 14-3-3 sigma (induced) | note: protects against proteosome degradation of centrosomal centrin | PMID 17003105; 21558810; 23840880
- S309 phosphorylation: QRLFRSPsMPCSVIR | domain M-inducer_phosp | function: phosphorylation | protein binding: P38A (induced) | note: phospho-p38  are Cdc25B S309-p are colocalized during prophase. | PMID 17548358
- S321 phosphorylation: KCQRLFRsPSMPCSV | domain M-inducer_phosp | function: molecular association, regulation; intracellular localization; phosphorylation; enzymatic activity, induced | protein binding: 14-3-3 beta (disrupted); 14-3-3 epsilon (disrupted) | note: S321 phosphorylation disrupts binding of S323 to 14-3-3, resulting in S323 dephosphorylation | PMID 20801879
- S323 phosphorylation: QRLFRSPsMPCSVIR | domain M-inducer_phosp | function: molecular association, regulation | process: cell cycle regulation | protein binding: 14-3-3 beta (induced); 14-3-3 epsilon (induced) | PMID 11333986; 15629715
- S353 phosphorylation: VQNKRRRsVTPPEEQ | domain M-inducer_phosp | process: cell cycle regulation | PMID 15128871; 16082213; 23708659
- T355 phosphorylation: NKRRRSVtPPEEQQE | domain M-inducer_phosp | process: cell cycle regulation | PMID 23708659
- S375 phosphorylation: ARVLRSKsLCHDEIE | domain M-inducer_phosp | function: molecular association, regulation | protein binding: 14-3-3 beta (induced) | PMID 11333986

Protein type: EC 3.1.3.48; Motility/polarity/chemotaxis; Nuclear receptor co-regulator; PHOSPHATASE; Protein phosphatase, dual-specificity
UniProt: P30305
